Curated chemical-gene interactions, Comparative Toxicogenomics Database
Organism: Rattus norvegicus

The compound results in increased expression of protein:
- Cat (PMID 12962976)

The compound results in decreased activity of protein:
- Mpo (PMID 11438310)

The compound results in decreased expression of protein:
- Mpo (PMID 12962976)

Compound: zafirlukast (MeSH C062735)
